Type: protein
Organism: Homo sapiens

Targets:
- [this protein] up-regulates the activity of DAG1 by binding. PMID 22626542
- [this protein] up-regulates the activity of NLGN2 by binding. PMID 22626542

Regulator: NRXN1
Identifier: Q9ULB1
Protein name: Neurexin-1